Equation: coformycin + NADP(+) = 8-oxocoformycin + NADPH + H(+)
Participants:
- coformycin [coformycin(1+)]: CHEBI:57682; formula C11H17N4O5, charge 1; SMILES OC[C@H]1O[C@@H](n2cnc3c2[NH+]=CNC[C@H]3O)[C@H](O)[C@@H]1O
- NADP(+) [NADP(3−)]: CHEBI:58349; formula C21H25N7O17P3, charge -3; SMILES NC(=O)c1ccc[n+]([C@@H]2O[C@H](COP(=O)([O-])OP(=O)([O-])OC[C@H]3O[C@@H](n4cnc5c(N)ncnc54)[C@H](OP(=O)([O-])[O-])[C@@H]3O)[C@@H](O)[C@H]2O)c1
- 8-oxocoformycin [dehydrocoformycin(1+)]: CHEBI:76278; formula C11H15N4O5, charge 1; SMILES O=C1CNC=[NH+]c2c1ncn2[C@@H]1O[C@H](CO)[C@@H](O)[C@H]1O
- NADPH [NADPH(4−)]: CHEBI:57783; formula C21H26N7O17P3, charge -4; SMILES NC(=O)C1=CN([C@@H]2O[C@H](COP(=O)([O-])OP(=O)([O-])OC[C@H]3O[C@@H](n4cnc5c(N)ncnc54)[C@H](OP(=O)([O-])[O-])[C@@H]3O)[C@@H](O)[C@H]2O)C=CC1
- H(+) [hydron]: CHEBI:15378; formula H, charge 1; SMILES [H+]
Reaction SMILES (left to right): OC[C@H]1O[C@@H](N2C=NC3=C2[NH+]=CNC[C@H]3O)[C@H](O)[C@@H]1O.NC(=O)C1=CC=C[N+]([C@@H]2O[C@H](COP(=O)([O-])OP(=O)([O-])OC[C@H]3O[C@@H](N4C=NC5=C4N=CN=C5N)[C@H](OP(=O)([O-])[O-])[C@@H]3O)[C@@H](O)[C@H]2O)=C1>>O=C1CNC=[NH+]C2=C1N=CN2[C@@H]1O[C@H](CO)[C@@H](O)[C@H]1O.NC(=O)C1=CN([C@@H]2O[C@H](COP(=O)([O-])OP(=O)([O-])OC[C@H]3O[C@@H](N4C=NC5=C4N=CN=C5N)[C@H](OP(=O)([O-])[O-])[C@@H]3O)[C@@H](O)[C@H]2O)C=CC1.[H+]
Status: approved, chemically balanced.

Literature: PMID:3052586

Enzyme classification: EC 1.1.1.235, 8-oxocoformycin reductase
Gene Ontology function: GO:0047599 8-oxocoformycin reductase activity
Cross-references: MetaCyc 8-OXOCOFORMYCIN-REDUCTASE-RXN; KEGG R03667
Rhea entry RHEA:23168.
